Type: synthetic organic

Targets:
component of inhibitor of nuclear factor kappa B kinase complex [CHUK] (inhibitor, inhibition, selective; pKi 6.2; human; PMID 28737909)
inhibitor of nuclear factor kappa B kinase subunit beta [IKBKB] (inhibitor, inhibition; pKi 5.6; human; PMID 28737909)

Ligand: compound 47 [PMID: 28737909]